# Doublesex- and mab-3-related transcription factor A2 (gene DMRTA2, UniProt A6QQ94, BMDBP02396)

Organism: Bos taurus
Type: enzyme
General function: Carbohydrate transport and metabolism
Specific function: May be involved in sexual development.

## Associated metabolites
Zinc